Organism: Chelativorans sp. (strain BNC1)

Sub-pathway: L-arginine from L-ornithine and carbamoyl phosphate
Step 2 of 3: Argininosuccinate synthase, gene argG (Meso_3344), UniProt Q11D10, EC 6.3.4.5
  L-citrulline + L-aspartate + ATP = 2-(N(omega)-L-arginino)succinate + AMP + diphosphate + H(+) [RHEA:10932]
  Location: Cytoplasm
  Evidence for the pathway: by sequence model
Step 3 of 3: Argininosuccinate lyase, gene argH (Meso_3038), UniProt Q11DW5, EC 4.3.2.1
  2-(N(omega)-L-arginino)succinate = fumarate + L-arginine [RHEA:24020]
  Location: Cytoplasm
  Evidence for the pathway: by sequence model

Sub-pathway: N(2)-acetyl-L-ornithine from L-glutamate
Step 2 of 4: Acetylglutamate kinase, gene argB (Meso_0380), UniProt Q11LE1, EC 2.7.2.8
  N-acetyl-L-glutamate + ATP = N-acetyl-L-glutamyl 5-phosphate + ADP [RHEA:14629]
  Location: Cytoplasm
  Evidence for the pathway: by sequence model
Step 3 of 4: N-acetyl-gamma-glutamyl-phosphate reductase, gene argC (Meso_1161), UniProt Q11J68, EC 1.2.1.38
  N-acetyl-L-glutamate 5-semialdehyde + phosphate + NADP(+) = N-acetyl-L-glutamyl 5-phosphate + NADPH + H(+) [RHEA:21588]
  Location: Cytoplasm
  Function: Catalyzes the NADPH-dependent reduction of N-acetyl-5-glutamyl phosphate to yield N-acetyl-L-glutamate 5-semialdehyde.
  Evidence for the pathway: by sequence model

Pathway: L-arginine biosynthesis (amino-acid biosynthesis) in Chelativorans sp. (strain BNC1).
